Organism: Mus musculus
Source: PhosphoSitePlus regulatory sites

Modified sites with a known effect (2):
- T2073 phosphorylation: AFTLGRRtHIDRGQP | function: molecular association, regulation | process: exocytosis, altered; cytoskeletal reorganization | protein binding: NHERF (induced); ACTB (induced) | note: Phosphomimetic peptides associate with the cytoskeleton, though not binding directly to actin. | PMID 15146979
- S2082 phosphorylation: IDRGQPPsTKL____ | function: molecular association, regulation | process: exocytosis, altered; cytoskeletal reorganization | protein binding: NHERF (induced); ACTB (induced) | note: Phosphomimetic peptides associate with the cytoskeleton, though not binding directly to actin. | PMID 15146979

Protein: Dmbt1 (deleted in malignant brain tumors 1)
Protein type: Membrane protein, integral; Oncoprotein; Secreted; Secreted, signal peptide; Tumor suppressor
UniProt: Q60997
